Organism: Escherichia coli O139:H28 (strain E24377A / ETEC)

Sub-pathway: adenosylcobalamin from cob(II)yrinate a,c-diamide
Step 7 of 7: Adenosylcobinamide-GDP ribazoletransferase, gene cobS (EcE24377A_2274), UniProt A7ZNF6, EC 2.7.8.26
  alpha-ribazole + adenosylcob(III)inamide-GDP = adenosylcob(III)alamin + GMP + H(+) [RHEA:16049]
  alpha-ribazole 5'-phosphate + adenosylcob(III)inamide-GDP = adenosylcob(III)alamin 5'-phosphate + GMP + H(+) [RHEA:23560]
  Cofactors: Mg(2+)
  Location: Cell inner membrane; Multi-pass membrane protein
  Evidence for the pathway: by sequence model

Sub-pathway: precorrin-2 from uroporphyrinogen III
Step 1 of 1: Siroheme synthase, gene cysG (EcE24377A_3838), UniProt A7ZSP4, EC 2.1.1.107, 1.3.1.76, 4.99.1.4
  uroporphyrinogen III + 2 S-adenosyl-L-methionine = precorrin-2 + 2 S-adenosyl-L-homocysteine + H(+) [RHEA:32459]
  precorrin-2 + NAD(+) = sirohydrochlorin + NADH + 2 H(+) [RHEA:15613]
  siroheme + 2 H(+) = sirohydrochlorin + Fe(2+) [RHEA:24360]
  Evidence for the pathway: by sequence model

Sub-pathway: sirohydrochlorin from precorrin-2
Step 1 of 1: Siroheme synthase, gene cysG (EcE24377A_3838), UniProt A7ZSP4, EC 2.1.1.107, 1.3.1.76, 4.99.1.4
  uroporphyrinogen III + 2 S-adenosyl-L-methionine = precorrin-2 + 2 S-adenosyl-L-homocysteine + H(+) [RHEA:32459]
  precorrin-2 + NAD(+) = sirohydrochlorin + NADH + 2 H(+) [RHEA:15613]
  siroheme + 2 H(+) = sirohydrochlorin + Fe(2+) [RHEA:24360]
  Evidence for the pathway: by sequence model

Pathway: adenosylcobalamin biosynthesis (cofactor biosynthesis) in Escherichia coli O139:H28 (strain E24377A / ETEC).
